cib-1 (WB:WBGene00000504)
GO-CAM causal activity model. Organism: Caenorhabditis elegans.

Annotated activities:
- WBGene00000504 acts causally upstream of or within cell fate specification [PMID 2351058]
- WBGene00000504 acts causally upstream of or within embryo development ending in birth or egg hatching [PMID 2351058]